trans enoyl reductase
KEGG ortholog K12445
EC: 1.3.1.-

## Genes in model organisms
* Mycobacterium tuberculosis H37Rv: Rv2953
